Tgtp1: innate immunity interactions
Curated in InnateDB. Organism: Mus musculus.

- Stat4 interacts with Tgtp1 (transcriptional regulation; Tgtp1 dna). chromatin immunoprecipitation array, CD4-positive helper T cell, PMID 19710469
- Tgtp1 interacts with Igtp (physical association). anti bait coimmunoprecipitation, fibroblast, embryonic fibroblast cell line, PMID 21757726
- Tgtp1 interacts with Irgm2 (physical association). two hybrid, PMID 18772884